Pathway figure: Examples of human disease phenotype correlations in the absence of metabolite sharing but detected by flux correlations
Paper: Metabolic Flux Correlations, Genetic Interactions, and Disease. Balaji Veeramani, et al. J Comput Biol. 2009 Feb;16(2):291-302. PMC2909654, F5
Text mining of the figure suggests these Homo sapiens genes: CPS1, FECH, PPOX, OTC, ALAD, UROD, UROS, ASL
Text mining of the figure suggests these Mus musculus genes: Cps1, Fech, Ppox, Otc, Alad, Urod, Uros, Asl

Caption: Examples of human disease phenotype correlations in the absence of metabolite sharing but detected by flux correlations. (A) Porphyria includes a class of disorders related by mutations in the heme production pathway, which involves both mitochondrial and cytoplasmic reactions. Black arrows indicate conventional pathway flow, and gray text indicates the enzymes responsible for each transformation. Flux correlations and phenotype (OMIM) correlations are displayed in gray text for genes connected by dashed gray lines. The symbol “–” indicates that genes are absent from MimMiner. (B) The urea cycle also includes mitochondrial and cytoplasmic reactions. Mutations in the genes CPSI, OTC, ASS, and ASL give rise to diseases carbamoylphosphate synthetase I deficiency (CPSI deficiency), ornithine transcarbamylase deficiency (OTC deficiency), citrullinemia type I, and argininosuccinic aciduria (ASL deficiency). Lines and text are as in panel A.
